Enzyme: glucosylglycerol 3-phosphatase
EC 3.1.3.69
Class: Hydrolases > Acting on ester bonds > Phosphoric-monoester hydrolases
Systematic name: 2-O-(alpha-D-glucopyranosyl)-sn-glycerol-3-phosphate phosphohydrolase
Also called: salt tolerance protein A; StpA; 2-(beta-D-glucosyl)-sn-glycerol-3-phosphate phosphohydrolase (incorrect)

Reaction
- 2-O-(alpha-D-glucosyl)-sn-glycerol-3-phosphate + H2O = 2-O-(alpha-D-glucopyranosyl)glycerol + phosphate

Reactions in KEGG
- 2-(alpha-D-Glucosyl)-sn-glycerol 3-phosphate + H2O <=> 2-O-(alpha-D-Glucopyranosyl)glycerol + Orthophosphate (R05791)

Substrates
- 2-O-(alpha-D-glucosyl)-sn-glycerol-3-phosphate; H2O

Products
- 2-O-(alpha-D-glucopyranosyl)glycerol; phosphate

Comment
- Acts with EC 2.4.1.213 (glucosylglycerol-phosphate synthase) to form glucosylglycerol, an osmolyte that endows cyanobacteria with resistance to salt.

Orthologs
- glucosylglycerol 3-phosphatase (stpA, K05978)

History
- EC 3.1.3.69 created 2001, modified 2015

References
- Hagemann M and Erdmann N. Activation and pathway of glucosylglycerol biosynthesis in the cyanobacterium Synechocystis sp. PCC 6803. Microbiology 140:1427-1431 (1994)
- Hagemann M et al. Characterization of a glucosylglycerol-phosphate-accumulating, salt-sensitive mutant of the cyanobacterium Synechocystis sp. strain PCC 6803. Arch Microbiol 166:83-91 (1996) PMID:8772170
- Hagemann M et al. The stpA gene form synechocystis sp. strain PCC 6803 encodes the glucosylglycerol-phosphate phosphatase involved in cyanobacterial osmotic response to salt shock. J Bacteriol 179:1727-33 (1997) PMID:9045835
